Kinetic measurements of one enzymatic reaction
Bacillus subtilis: bacillolysin (EC 3.4.24.28).
  - forward direction; rate law Michaelis-Menten; recombinant; pH 7, 37 °C; Km(Benzyloxycarbonyl-Gly-Leu-Ala) 0.0213 M, kcat 1150 s^-1, concentration(unknown compound) 4e-05 to 0.005 mg/ml, kcat/Km(Benzyloxycarbonyl-Gly-Leu-Ala) 5.4e+04 M^-1 s^-1, concentration(Benzyloxycarbonyl-Gly-Leu-Ala) 0.0002 to 0.02 M
Bacillus subtilis: bacillolysin (EC 3.4.24.28), nprE (P68736). Source: Cumulative stabilizing effects of glycine to alanine substitutions in Bacillus subtilis neutral protease (PMID 1438165).
  - forward direction
  values for wildtype (aa 222-521), pH 7.0, 37.0 °C: Km(Benzyloxycarbonyl-Gly-Leu-Ala) 0.0213 M, kcat(Benzyloxycarbonyl-Gly-Leu-Ala) 1150 s^-1, kcat/Km(Benzyloxycarbonyl-Gly-Leu-Ala) 5.4e+04 M^-1 s^-1
  values for mutant G147A (aa 222-521), pH 7.0, 37.0 °C: Km(Benzyloxycarbonyl-Gly-Leu-Ala) 0.0353 M, kcat(Benzyloxycarbonyl-Gly-Leu-Ala) 105.8 s^-1, kcat/Km(Benzyloxycarbonyl-Gly-Leu-Ala) 3000 M^-1 s^-1
  values for mutant G189A (aa 222-521), pH 7.0, 37.0 °C: Km(Benzyloxycarbonyl-Gly-Leu-Ala) 0.0024 M, kcat(Benzyloxycarbonyl-Gly-Leu-Ala) 1847 s^-1, kcat/Km(Benzyloxycarbonyl-Gly-Leu-Ala) 7.76e+05 M^-1 s^-1
  values for mutant G147A/G189A (aa 222-521), pH 7.0, 37.0 °C: Km(Benzyloxycarbonyl-Gly-Leu-Ala) 0.0044 M, kcat(Benzyloxycarbonyl-Gly-Leu-Ala) 186.4 s^-1, kcat/Km(Benzyloxycarbonyl-Gly-Leu-Ala) 4.25e+04 M^-1 s^-1
Bacillus thermoproteolyticus: thermolysin (EC 3.4.24.27), npr (P00800). Source: Thermolysin: kinetic study with oligopeptides (PMID 4993757).
  - forward direction; rate law Michaelis-Menten; pH 7, 40 °C; concentration(unknown compound) 0.0004 mg/ml, kcat 780.6 s^-1, concentration(Benzyloxycarbonyl-Gly-Leu-Ala) 0.0025 to 0.01 M, kcat/Km(Benzyloxycarbonyl-Gly-Leu-Ala) 7.81e+04 M^-1 s^-1, Km(Benzyloxycarbonyl-Gly-Leu-Ala) 0.0106 M

Reaction: H2O + Benzyloxycarbonyl-Gly-Leu-Ala <-> Leu-Ala + Benzyloxycarbonyl-Gly (SABIO-RK)
MetaNetX Reaction: MNXR132308